Occurrence, Cytoplasmic vacuolization (podocyte)
Key event 824, AOP-Wiki

Level of organisation: Organ
Organ: kidney
Component: process podocyte vacuolization (MP:0011899), action occurrence
Upstream events: Thyroxine (T4) in serum, Decreased; Increased, Serum creatinine
Downstream events: Decreased, Glomerular filtration; Decreased, Renal plasma flow; Decreased, Sodium reabsorption; Decreased, Renal ability to dilute urine
Taxa (evidence): Sprague-Dawley, human

Part of:
- Kidney dysfunction by decreased thyroid hormone (AOP 128, as key event)